Curated chemical-gene interactions, Comparative Toxicogenomics Database
Organism: Homo sapiens

The compound results in increased expression of mRNA:
- CP (PMID 10777486)
- VEGFA (PMID 15075239)

The compound results in increased chemical synthesis of protein:
- CP (PMID 10777486)

Interactions in context:
- the compound analog inhibits the reaction [[IL12A protein binds to IL12B protein] which results in increased secretion of IFNG protein] (PMID 15799959)
- the compound analog inhibits the reaction [IL18 protein results in increased secretion of IFNG protein] (PMID 15799959)

Compound: Iron Chelating Agents (MeSH D007502)
